Pathway: (R)-pantothenate biosynthesis
Organism: Roseobacter denitrificans (strain ATCC 33942 / OCh 114) (Erythrobacter sp. (strain OCh 114)) (Roseobacter denitrificans)

Class: Cofactor biosynthesis

Sub-pathway: (R)-pantoate from 3-methyl-2-oxobutanoate
Step 1 of 2: 3-methyl-2-oxobutanoate hydroxymethyltransferase, gene panB (RD1_0093), UniProt Q16DW5, EC 2.1.2.11
  (6R)-5,10-methylene-5,6,7,8-tetrahydrofolate + 3-methyl-2-oxobutanoate + H2O = 2-dehydropantoate + (6S)-5,6,7,8-tetrahydrofolate [RHEA:11824]
  Cofactors: Mg(2+)
  Location: Cytoplasm
  Function: Catalyzes the reversible reaction in which hydroxymethyl group from 5,10-methylenetetrahydrofolate is transferred onto alpha-ketoisovalerate to form ketopantoate.
  Evidence for the pathway: by sequence model

Sub-pathway: (R)-pantothenate from (R)-pantoate and beta-alanine
Step 1 of 1: Pantothenate synthetase, gene panC (RD1_0091), UniProt Q16DW6, EC 6.3.2.1
  (R)-pantoate + beta-alanine + ATP = (R)-pantothenate + AMP + diphosphate + H(+) [RHEA:10912]
  Location: Cytoplasm
  Evidence for the pathway: by sequence model
